Cofactor and Prosthetic Group Biosynthesis in Escherichia coli O55:H7 str. CB9615 (part 2 of 2)
Subsystem of iG2583_1286, a genome-scale metabolic model of Escherichia coli O55:H7 str. CB9615. It holds 225 reactions and 179 genes.

- L-Glutamate + 2-Oxo-3-hydroxy-4-phosphobutanoate <-> 2-Oxoglutarate + O-Phospho-4-hydroxy-L-threonine in the cytosol. O-Phospho-4-hydroxy-L-threonine:2-oxoglutarate aminotransferase (EC 2.6.1.52), encoded by serC. Rhea 16576, 16575; KEGG R05085; MetaNetX MNXR102169.
- 2-Oxoglutarate + H+ + Isochorismate -> 2-succinyl-5-enolpyruvyl-6-hydroxy-3-cyclohexene-1-carboxylate + CO2 in the cytosol. 2-succinyl-5-enolpyruvyl-6-hydroxy-3-cyclohexene-1-carboxylate synthase (EC 2.2.1.9), encoded by menD. Rhea 25593, 25596; KEGG R08165; MetaNetX MNXR104329.
- 2-succinyl-5-enolpyruvyl-6-hydroxy-3-cyclohexene-1-carboxylate -> 2-Succinyl-6-hydroxy-2,4-cyclohexadiene-1-carboxylate + Pyruvate in the cytosol. 2-succinyl-6-hydroxy-2,4-cyclohexadiene 1-carboxylate synthase (EC 4.2.99.20), encoded by yfbB. Rhea 25598, 25600; KEGG R08166; MetaNetX MNXR111742.
- 2-Succinyl-6-hydroxy-2,4-cyclohexadiene-1-carboxylate -> H2O + O-Succinylbenzoate in the cytosol. O-succinylbenzoate-CoA synthase (EC 4.2.1.113), encoded by menC. Rhea 10196, 10199; KEGG R04031; MetaNetX MNXR108605.
- ATP + Coenzyme A + O-Succinylbenzoate -> AMP + Diphosphate + O-Succinylbenzoyl-CoA in the cytosol. O-succinylbenzoate-CoA ligase (EC 6.2.1.26), encoded by menE. Rhea 17012, 17011; KEGG R04030; MetaNetX MNXR104612.
- H+ + O-Succinylbenzoyl-CoA -> 1,4-dihydroxy-2-napthoyl-CoA + H2O in the cytosol. 1,4-dihydroxy-2-napthoyl-CoA synthase, encoded by menB. MetaNetX MNXR97412.
- 1,4-dihydroxy-2-napthoyl-CoA + H2O -> Coenzyme A + 1,4-Dihydroxy-2-naphthoate + H+ in the cytosol. 1,4-dihydroxy-2-napthoyl-CoA thioesterase, encoded by ybgC. MetaNetX MNXR97413.
- O-Succinylbenzoyl-CoA -> Coenzyme A + 1,4-Dihydroxy-2-naphthoate in the cytosol. Naphthoate synthase (EC 4.1.3.36), encoded by menB. Rhea 15526, 15528; KEGG R04150; MetaNetX MNXR102012.
- H2O + O-Phospho-4-hydroxy-L-threonine -> 4-Hydroxy-L-threonine + Phosphate in the cytosol. 4-Hydroxy-L-threonine synthase (EC 4.2.3.1), encoded by thrC. Rhea 30659, 30662; KEGG R05086; MetaNetX MNXR95024.
- 4-Hydroxy-L-threonine + ATP -> ADP + H+ + O-Phospho-4-hydroxy-L-threonine in the cytosol. 4-Hydroxy-L-threonine kinase (EC 2.7.1), encoded by thrB. Rhea 28788, 28790; MetaNetX MNXR95023.
- 5-amino-1-(5-phospho-D-ribosyl)imidazole + H2O + Nicotinamide adenine dinucleotide -> 4-Amino-2-methyl-5-phosphomethylpyrimidine + 2 Formate + 3 H+ + Nicotinamide adenine dinucleotide - reduced in the cytosol. 4-amino-2-methyl-5-phosphomethylpyrimidine synthetase, encoded by thiC. MetaNetX MNXR142626.
- 4-Amino-2-methyl-5-phosphomethylpyrimidine + ATP -> 2-Methyl-4-amino-5-hydroxymethylpyrimidine diphosphate + ADP in the cytosol. Phosphomethylpyrimidine kinase (EC 2.7.4.7), encoded by thiD. MetaNetX MNXR143305.
- 2-Methyl-4-amino-5-hydroxymethylpyrimidine diphosphate + H2O -> 4-Amino-2-methyl-5-phosphomethylpyrimidine + H+ + Phosphate in the cytosol. 2-Methyl-4-amino-5-hydroxymethylpyrimidine diphosphatase, encoded by cof or nudJ. MetaNetX MNXR142616.
- L-Aspartate + H+ -> Beta-Alanine + CO2 in the cytosol. Aspartate 1-decarboxylase (EC 4.1.1.15, 4.1.1.11), encoded by panD. Rhea 19500, 19499; KEGG R00489; MetaNetX MNXR96077.
- Beta-Alanine + ATP + (R)-Pantoate -> AMP + H+ + (R)-Pantothenate + Diphosphate in the cytosol. Pantothenate synthase (EC 6.3.2.1), encoded by panC. Rhea 10914, 10913; KEGG R02473; MetaNetX MNXR102345.
- ATP + (R)-Pantothenate -> D-4'-Phosphopantothenate + ADP + H+ in the cytosol. Pantothenate kinase (EC 2.7.1.33), encoded by coaA. Rhea 16376, 16375; KEGG R03018; MetaNetX MNXR103050.
- D-4'-Phosphopantothenate + CTP + L-Cysteine -> N-((R)-4-Phosphopantothenoyl)-L-cysteine + CMP + H+ + Diphosphate in the cytosol. Phosphopantothenate-cysteine ligase (EC 6.3.2.5), encoded by dfp. Rhea 19399, 19400; KEGG R04231; MetaNetX MNXR103119.
- N-((R)-4-Phosphopantothenoyl)-L-cysteine + H+ -> CO2 + Pantetheine 4'-phosphate in the cytosol. Phosphopantothenoylcysteine decarboxylase (EC 4.1.1.36), encoded by dfp. Rhea 16793, 16796; KEGG R03269; MetaNetX MNXR103098.
- ATP + H+ + Pantetheine 4'-phosphate -> Dephospho-CoA + Diphosphate in the cytosol. Pantetheine-phosphate adenylyltransferase (EC 2.7.7.3), encoded by coaD. Rhea 19803, 19802; KEGG R03035; MetaNetX MNXR95892.
- ATP + Dephospho-CoA -> ADP + Coenzyme A + H+ in the cytosol. Dephospho-CoA kinase (EC 2.7.1.24), encoded by coaE. Rhea 18248, 18245; KEGG R00130; MetaNetX MNXR97762.
- ATP + Dephospho-CoA -> 2'-(5''-triphosphoribosyl)-3'-dephospho-CoA + Adenine in the cytosol. Triphosphoribosyl-dephospho-CoA synthase (EC 2.4.2.52), encoded by citG. Rhea 15119, 15117; KEGG R09675; MetaNetX MNXR104920.
- ATP + Cob(I)alamin + H+ <-> Adenosylcobalamin + Inorganic triphosphate in the cytosol. Cob(I)alamin adenosyltransferase (EC 2.5.1.17), encoded by btuR. KEGG R01492; MetaNetX MNXR96476.
- ATP + Cobinamide + H+ <-> Adenosyl cobinamide + Inorganic triphosphate in the cytosol. Cobinamide adenyltransferase (EC 2.5.1.17), encoded by btuR. MetaNetX MNXR96465.
- Adenosyl cobinamide + ATP -> Adenosyl cobinamide phosphate + ADP + H+ in the cytosol. Adenosyl cobinamide kinase (EC 2.7.1.156), encoded by cobU. KEGG R05221; MetaNetX MNXR95465.
- Adenosyl cobinamide phosphate + GTP + H+ -> Adenosine-GDP-cobinamide + Diphosphate in the cytosol. Adenosyl cobinamide phosphate guanyltransferase (EC 2.7.7.62), encoded by cobU. Rhea 22712, 22715; KEGG R05222; MetaNetX MNXR95216.
- Adenosine-GDP-cobinamide + N1-(alpha-D-ribosyl)-5,6-dimethylbenzimidazole -> Adenosylcobalamin + GMP + H+ in the cytosol. Adenosylcobalamin 5'-phosphate synthase (EC 2.7.8.26), encoded by cobS. KEGG R05223; MetaNetX MNXR95469.
- N1-(5-Phospho-alpha-D-ribosyl)-5,6-dimethylbenzimidazole + Adenosine-GDP-cobinamide -> Adenosylcobalamin-phosphate + GMP + H+ in the cytosol. Adenosylcobalamin phosphate synthase, encoded by cobS. MetaNetX MNXR95468.
- Adenosylcobalamin-phosphate [cytosol] + H2O [periplasm] -> Adenosylcobalamin [cytosol] + Phosphate [periplasm]. Adenosylcobalamin phosphate phosphatase, encoded by cobC. MetaNetX MNXR95467.
- L-Aspartate + Ubiquinone-8 -> H+ + Iminoaspartate + Ubiquinol-8 in the cytosol. L-aspartate oxidase, encoded by nadB. Rhea 28685, 28686; MetaNetX MNXR96091.
- Dihydroxyacetone phosphate + Iminoaspartate -> 2 H2O + Phosphate + Quinolinate in the cytosol. Quinolinate synthase (EC 2.5.1.72), encoded by nadA. Rhea 25889, 25891; KEGG R04292; MetaNetX MNXR103400.
- 2 H+ + 5-Phospho-alpha-D-ribose 1-diphosphate + Quinolinate -> CO2 + Nicotinate D-ribonucleotide + Diphosphate in the cytosol. Nicotinate-nucleotide diphosphorylase (carboxylating) (EC 2.4.2.19), encoded by nadC. Rhea 12735, 12733; KEGG R03348; MetaNetX MNXR101980.
- 5,6-Dimethylbenzimidazole + Nicotinate D-ribonucleotide -> N1-(5-Phospho-alpha-D-ribosyl)-5,6-dimethylbenzimidazole + H+ + Nicotinate in the cytosol. Nicotinate-nucleotide dimethylbenzimidazole phosphoribosyltransferase (EC 2.4.2.21), encoded by cobT. Rhea 11196, 11197; KEGG R04148; MetaNetX MNXR101979.
- N1-(5-Phospho-alpha-D-ribosyl)-5,6-dimethylbenzimidazole + H2O -> Phosphate + N1-(alpha-D-ribosyl)-5,6-dimethylbenzimidazole in the cytosol. Alpha-ribazole 5-phosphate phosphatase (EC 3.1.3.73), encoded by cobC. Rhea 24457, 24456; KEGG R04594; MetaNetX MNXR104116.
- ATP + H2O + Nicotinate + 5-Phospho-alpha-D-ribose 1-diphosphate -> ADP + Nicotinate D-ribonucleotide + Phosphate + Diphosphate in the cytosol. Nicotinic acid mononucleotide pyrophosphorylase (EC 6.3.4.21), encoded by pncB. Rhea 36164, 36163; KEGG R01724; MetaNetX MNXR101909.
- L-Aspartate + Menaquinone 8 -> H+ + Iminoaspartate + Menaquinol 8 in the cytosol. L-aspartate oxidase, encoded by nadB. Rhea 29192, 29193; MetaNetX MNXR96092.
- L-Aspartate + Fumarate -> H+ + Iminoaspartate + Succinate in the cytosol. L-aspartate oxidase (EC 1.5.99), encoded by nadB. Rhea 30043, 30045; MetaNetX MNXR96093.
- L-Aspartate + O2 -> Hydrogen peroxide + H+ + Iminoaspartate in the cytosol. L-aspartate oxidase (EC 1.4.3.16), encoded by nadB. Rhea 25879, 25878; KEGG R00481; MetaNetX MNXR96094.
- Chorismate -> 4-Hydroxybenzoate + Pyruvate in the cytosol. Chorismate pyruvate lyase (EC 4.1.3.40), encoded by ubiC. Rhea 16508, 16505; KEGG R01302; MetaNetX MNXR96711.
- GTP + H2O -> Cyclic pyranopterin monophosphate + Diphosphate in the cytosol. Cyclic pyranopterin monophosphate synthase (EC 4.1.99.18), encoded by moaA and moaC. MetaNetX MNXR142714.
- D-Ribulose 5-phosphate -> 3,4-dihydroxy-2-butanone 4-phosphate + Formate + H+ in the cytosol. 3,4-Dihydroxy-2-butanone-4-phosphate synthase (EC 4.1.99.12), encoded by ribB. KEGG R07281; MetaNetX MNXR97178.
- 4-(1-D-Ribitylamino)-5-aminouracil + 3,4-dihydroxy-2-butanone 4-phosphate -> 6,7-Dimethyl-8-(1-D-ribityl)lumazine + 2 H2O + Phosphate in the cytosol. Riboflavin synthase (EC 2.5.1.9, 2.5.1.78), encoded by ribC. KEGG R04457; MetaNetX MNXR97501.
- 2 6,7-Dimethyl-8-(1-D-ribityl)lumazine -> 4-(1-D-Ribitylamino)-5-aminouracil + Riboflavin in the cytosol. Riboflavin synthase (EC 2.5.1.9), encoded by ribE. Rhea 20773, 20774; KEGG R00066; MetaNetX MNXR103430.
- H+ + Nicotinamide adenine dinucleotide phosphate - reduced + Riboflavin -> Nicotinamide adenine dinucleotide phosphate + Reduced riboflavin in the cytosol. Flavin reductase (EC 1.5.1.41, 1.5.1.30), encoded by fre or (cysI and cysJ). Rhea 19378, 19379; KEGG R05707; MetaNetX MNXR99601.
- H+ + Nicotinamide adenine dinucleotide - reduced + Riboflavin -> Nicotinamide adenine dinucleotide + Reduced riboflavin in the cytosol. Flavin reductase (NAD) (EC 1.5.1.41, 1.5.1.36), encoded by fre. Rhea 31458, 31457; KEGG R09750; MetaNetX MNXR99602.
- ATP + Riboflavin -> ADP + FMN + H+ in the cytosol. Riboflavin kinase (EC 2.7.1.26), encoded by ribF. Rhea 14360, 14359; KEGG R00549; MetaNetX MNXR103429.
- ATP + FMN + H+ -> Flavin adenine dinucleotide oxidized + Diphosphate in the cytosol. FMN adenylyltransferase (EC 2.7.7.2), encoded by ribF. Rhea 17239, 17240; KEGG R00161; MetaNetX MNXR95501.
- FMN + H+ + Nicotinamide adenine dinucleotide - reduced -> Reduced FMN + Nicotinamide adenine dinucleotide in the cytosol. FMN reductase (EC 1.5.1.41, 1.5.1.42, 1.5.1.36, 1.5.1.39, 1.5.1.-), encoded by ssuE or fre. Rhea 21620, 21622; KEGG R05705; MetaNetX MNXR99607.
- FMN + H+ + Nicotinamide adenine dinucleotide phosphate - reduced -> Reduced FMN + Nicotinamide adenine dinucleotide phosphate in the cytosol. FMN reductase (EC 1.5.1.38, 1.5.1.39, 1.5.1.-), encoded by fre or ssuE or (cysI and cysJ). Rhea 21625, 50759; KEGG R05706; MetaNetX MNXR99597.
- 2,3-dihydroxybenzoylserine + H2O -> 2,3-Dihydroxybenzoate + L-Serine in the cytosol. 2,3-dihydroxybenzoylserine hydrolase, no gene assigned. MetaNetX MNXR97370.
- 2,3-Dihydro-2,3-dihydroxybenzoate + Nicotinamide adenine dinucleotide <-> 2,3-Dihydroxybenzoate + H+ + Nicotinamide adenine dinucleotide - reduced in the cytosol. 2,3-dihydro-2,3-dihydroxybenzoate dehydrogenase (EC 1.3.1.28), encoded by entA. Rhea 23826, 23827; KEGG R01505; MetaNetX MNXR97368.
- 2,3-Dihydroxybenzoate + ATP + H+ -> (2,3-Dihydroxybenzoyl)adenylate + Diphosphate in the cytosol. 2,3-dihydroxybenzoate adenylate synthase (EC 2.7.7.58), encoded by entE. Rhea 20231, 20229; KEGG R01504; MetaNetX MNXR97369.
- 3 (2,3-Dihydroxybenzoyl)adenylate + 3 L-seryl-AMP -> 6 AMP + Enterochelin + 9 H+ in the cytosol. Enterochelin synthase, encoded by entD. Rhea 28566, 28569; MetaNetX MNXR97933.
- ATP + H+ + L-Serine <-> Diphosphate + L-seryl-AMP in the cytosol. (L-seryl)adenylate synthase, encoded by entF. Rhea 28571, 28573; MetaNetX MNXR104332.
- ATP + 1-deoxy-D-xylulose -> ADP + 1-deoxy-D-xylulose 5-phosphate + H+ in the cytosol. 1-Deoxy-D-xylulose kinase (EC 2.7.1), encoded by xylB. Rhea 27991, 27990; MetaNetX MNXR97832.
- D-Erythrose 4-phosphate + H2O + Nicotinamide adenine dinucleotide <-> 4-Phospho-D-erythronate + 2 H+ + Nicotinamide adenine dinucleotide - reduced in the cytosol. Erythrose 4-phosphate dehydrogenase (EC 1.2.1.72), encoded by epd or gapA. Rhea 12058, 12057; KEGG R01825; MetaNetX MNXR97842.
- 4-Phospho-D-erythronate + Nicotinamide adenine dinucleotide <-> H+ + Nicotinamide adenine dinucleotide - reduced + 2-Oxo-3-hydroxy-4-phosphobutanoate in the cytosol. Erythronate 4-phosphate (4per) dehydrogenase (EC 1.1.1.290), encoded by pdxB. Rhea 18831, 18830; KEGG R04210; MetaNetX MNXR102495.
- Flavin adenine dinucleotide oxidized + H+ + Nicotinamide adenine dinucleotide - reduced -> Flavin adenine dinucleotide reduced + Nicotinamide adenine dinucleotide in the cytosol. FAD reductase (EC 1.5.1.37, 1.5.1.36, 1.5.1.45), encoded by fre. Rhea 30150, 30149; KEGG R09748; MetaNetX MNXR99215.
- Flavin adenine dinucleotide oxidized + H+ + Nicotinamide adenine dinucleotide phosphate - reduced -> Flavin adenine dinucleotide reduced + Nicotinamide adenine dinucleotide phosphate in the cytosol. FAD reductase (EC 1.5.1.45, 1.5.1.30), encoded by cysI and cysJ. Rhea 30154, 30151; KEGG R09520; MetaNetX MNXR99216.
- ATP + GDP -> AMP + H+ + Guanosine 3',5'-bis(diphosphate) in the cytosol. GDP diphosphokinase (EC 2.7.6.5), encoded by relA or spoT. Rhea 28098, 28101; MetaNetX MNXR100088.
- H2O + Guanosine 3',5'-bis(diphosphate) -> GDP + Diphosphate in the cytosol. Guanosine-3',5'-bis(diphosphate) 3'-diphosphatase (EC 3.1.7.2), encoded by spoT. Rhea 14254, 14255; KEGG R00336; MetaNetX MNXR103109.
- Reduced glutathione + H2O -> Cys Gly + L-Glutamate in the periplasm. Glutathione hydralase (periplasmic) (EC 3.4.19.13), encoded by ggt. Rhea 28809, 28808; KEGG R00494; MetaNetX MNXR100136.
- GTP + H2O -> 2-Amino-4-hydroxy-6-(erythro-1,2,3-trihydroxypropyl)dihydropteridine triphosphate + Formate + H+ in the cytosol. GTP cyclohydrolase I (EC 3.5.4.16), encoded by folE. Rhea 17476, 17473; KEGG R00424; MetaNetX MNXR100453.
- 2-Amino-4-hydroxy-6-(erythro-1,2,3-trihydroxypropyl)dihydropteridine triphosphate + H2O -> Acetaldehyde + 6-carboxy-5,6,7,8-tetrahydropterin + H+ + Inorganic triphosphate in the cytosol. 6-carboxy-5,6,7,8-tetrahydropterin synthase (EC 4.1.2.50), encoded by sscR. Rhea 27969, 27968; KEGG R09959; MetaNetX MNXR95095.
- 6-carboxy-5,6,7,8-tetrahydropterin + H+ -> 7-deaza-7-carboxyguanine + Ammonium in the cytosol. 7-deaza-7-carboxyguanine synthase (EC 4.3.99.3), no gene assigned. Rhea 27974, 27976; KEGG R10002; MetaNetX MNXR96522.
- ATP + 7-deaza-7-carboxyguanine + Ammonium -> ADP + H2O + H+ + Phosphate + 7-cyano-7-carbaguanine in the cytosol. 7-cyano-7-carbaguanine synthase (EC 6.3.4.20), encoded by queC. Rhea 27985, 27984; KEGG R09978; MetaNetX MNXR96492.
- 3 H+ + 2 Nicotinamide adenine dinucleotide phosphate - reduced + 7-cyano-7-carbaguanine -> 2 Nicotinamide adenine dinucleotide phosphate + 7-aminomethyl-7-deazaguanine in the cytosol. 7-cyano-7-deazaguanine reductase (EC 1.7.1.13), encoded by queF. Rhea 13410, 13411; KEGG R07605; MetaNetX MNXR96521.
- 2-Amino-4-hydroxy-6-(erythro-1,2,3-trihydroxypropyl)dihydropteridine triphosphate <-> Dihydromonapterin-triphosphate in the cytosol. Dihydroneopterin triphosphate 2'-epimerase (EC 5.1.99.), encoded by folX. MetaNetX MNXR142300.
- 2-Amino-4-hydroxy-6-(erythro-1,2,3-trihydroxypropyl)dihydropteridine triphosphate + H2O -> Dihydroneopterin monophosphate + H+ + Diphosphate in the cytosol. Dihydroneopterin triphosphate pyrophosphatase (EC 3.6.1.67), encoded by mutT or nudB. Rhea 25302, 25305; KEGG R04638; MetaNetX MNXR97680.
- Dihydroneopterin monophosphate + H2O -> Dihydroneopterin + Phosphate in the cytosol. Dihydroneopterin monophosphate dephosphorylase (EC 3.6.1.-), no gene assigned. Rhea 25308, 25309; KEGG R04621; MetaNetX MNXR126238.
- Dihydroneopterin <-> 6-hydroxymethyl dihydropterin + Glycolaldehyde in the cytosol. Dihydroneopterin aldolase reversible (EC 4.1.2.25), encoded by folB. Rhea 10541, 10540; KEGG R03504; MetaNetX MNXR125603.
- 6-hydroxymethyl dihydropterin + ATP -> 6-hydroxymethyl-dihydropterin pyrophosphate + AMP + H+ in the cytosol. 6-hydroxymethyl-dihydropterin pyrophosphokinase (EC 2.7.6.3), encoded by folK. Rhea 11413, 11412; KEGG R03503; MetaNetX MNXR100694.
- Dihydroneopterin <-> Dihydromonapterin in the cytosol. Dihydroneopterin epimerase, encoded by folB. MetaNetX MNXR138236.
- Dihydromonapterin + H+ + Nicotinamide adenine dinucleotide phosphate - reduced -> Nicotinamide adenine dinucleotide phosphate + Tetrahydromonapterin in the cytosol. Dihydromonapterin reductase, encoded by folM. MetaNetX MNXR97405.
- GTP + 3 H2O -> 2,5-Diamino-6-(ribosylamino)-4-(3H)-pyrimidinone 5'-phosphate + Formate + 2 H+ + Diphosphate in the cytosol. GTP cyclohydrolase II (25drapp) (EC 3.5.4.25), encoded by ribA. Rhea 23707, 23705; KEGG R00425; MetaNetX MNXR100455.
- 2,5-Diamino-6-(ribosylamino)-4-(3H)-pyrimidinone 5'-phosphate + H2O + H+ -> 5-Amino-6-(5'-phosphoribosylamino)uracil + Ammonium in the cytosol. Diaminohydroxyphosphoribosylaminopryrimidine deaminase (25drapp) (EC 3.5.4.26), encoded by ribD. Rhea 21871, 21869; KEGG R03459; MetaNetX MNXR97435.
- 5-Amino-6-(5'-phosphoribosylamino)uracil + H+ + Nicotinamide adenine dinucleotide phosphate - reduced -> 5-Amino-6-(5'-phosphoribitylamino)uracil + Nicotinamide adenine dinucleotide phosphate in the cytosol. 5-amino-6-(5-phosphoribosylamino)uracil reductase (EC 1.1.1.193), encoded by ribD. Rhea 17848, 17846; KEGG R03458; MetaNetX MNXR95898.
- 5-Amino-6-(5'-phosphoribitylamino)uracil + H2O -> 4-(1-D-Ribitylamino)-5-aminouracil + Phosphate in the cytosol. Pyrimidine phosphatase (EC 3.1.3.104, 3.1.3.-), no gene assigned. Rhea 25197, 25200; KEGG R07280; MetaNetX MNXR96145.
- ATP + GTP -> AMP + Guanosine 3'-diphosphate 5'-triphosphate + H+ in the cytosol. GTP diphosphokinase (EC 2.7.6.5), encoded by relA. Rhea 22091, 22089; KEGG R00429; MetaNetX MNXR100457.
- Guanosine 3'-diphosphate 5'-triphosphate + H2O -> GTP + Diphosphate in the cytosol. Guanosine 3'-diphosphate 5'-triphosphate 3'-diphosphatase (EC 3.1.7.2), encoded by spoT. Rhea 33058, 33057; MetaNetX MNXR100094.
- Guanosine 3'-diphosphate 5'-triphosphate + H2O -> H+ + Phosphate + Guanosine 3',5'-bis(diphosphate) in the cytosol. Guanosine-5'-triphosphate,3'-diphosphate diphosphatase (EC 3.6.1.40, 3.6.1.11), encoded by gpp. Rhea 13074, 13073; KEGG R03409; MetaNetX MNXR100099.
- 4-Amino-5-hydroxymethyl-2-methylpyrimidine + ATP -> 4-Amino-2-methyl-5-phosphomethylpyrimidine + ADP + H+ in the cytosol. Hydroxymethylpyrimidine kinase (ATP) (EC 2.7.1.49), encoded by thiD or pdxK. MetaNetX MNXR143164.
- 4-Methyl-5-(2-hydroxyethyl)-thiazole + ATP -> 4-Methyl-5-(2-phosphoethyl)-thiazole + ADP + H+ in the cytosol. Hydroxyethylthiazole kinase (EC 2.7.1.50), encoded by thiM. Rhea 24213, 24215; KEGG R04448; MetaNetX MNXR100611.
- Chorismate <-> Isochorismate in the cytosol. Isochorismate synthase (EC 5.4.4.2), encoded by menF. Rhea 18986, 18985; KEGG R01717; MetaNetX MNXR100784.
- H2O + Isochorismate -> 2,3-Dihydro-2,3-dihydroxybenzoate + Pyruvate in the cytosol. Isochorismatase (EC 3.3.2.1), encoded by entB. Rhea 11112, 11115; KEGG R03037; MetaNetX MNXR100785.
- Chorismate -> Isochorismate in the cytosol. Isochorismate synthase (EC 5.4.4.2), encoded by entC. Rhea 18986, 18985; KEGG R01717; MetaNetX MNXR100784.
- H+ + Octanoyl-ACP (n-C8:0ACP) -> Acyl carrier protein + Octanoate (protein bound) in the cytosol. Lipoyl(octanoyl) transferase, encoded by lipB. MetaNetX MNXR101089.
- S-Adenosyl-L-methionine + Malonyl CoA -> S-Adenosyl-L-homocysteine + Malonyl-CoA methyl ester in the cytosol. Malonyl-CoA methyltransferase, encoded by bioC. Rhea 34900, 34899; MetaNetX MNXR101337.
- H+ + Malonyl-[acyl-carrier protein] + Malonyl-CoA methyl ester -> CO2 + Coenzyme A + 3-Oxo-glutaryl-[acyl-carrier protein] methyl ester in the cytosol. 3-Oxo-glutaryl-[ACP] methyl ester synthase, encoded by fabH. MetaNetX MNXR102161.
- H+ + Nicotinamide adenine dinucleotide phosphate - reduced + 3-Oxo-glutaryl-[acyl-carrier protein] methyl ester -> 3-Hydroxyglutaryl-[acyl-carrier protein] methyl ester + Nicotinamide adenine dinucleotide phosphate in the cytosol. 3-Oxo-glutaryl-[ACP] methyl ester reductase, encoded by fabG. MetaNetX MNXR102160.
- 3-Hydroxyglutaryl-[acyl-carrier protein] methyl ester -> Enoylglutaryl-[acyl-carrier protein] methyl ester + H2O in the cytosol. 3-Oxo-glutaryl-[ACP] methyl ester dehydratase (EC 4.2.1.59), encoded by fabZ. KEGG R10117; MetaNetX MNXR102159.
- Enoylglutaryl-[acyl-carrier protein] methyl ester + H+ + Nicotinamide adenine dinucleotide phosphate - reduced -> Glutaryl-[acyl-carrier protein] methyl ester + Nicotinamide adenine dinucleotide phosphate in the cytosol. Enoylglutaryl-[ACP] methyl ester reductase (EC 1.3.1.10), encoded by fabI. KEGG R10118; MetaNetX MNXR97906.
- Glutaryl-[acyl-carrier protein] methyl ester + H+ + Malonyl-[acyl-carrier protein] -> Acyl carrier protein + CO2 + 3-Oxo-pimeloyl-[acyl-carrier protein] methyl ester in the cytosol. 3-Oxo-pimeloyl-[ACP] methyl ester synthase, encoded by fabB. MetaNetX MNXR102208.
- H+ + Nicotinamide adenine dinucleotide phosphate - reduced + 3-Oxo-pimeloyl-[acyl-carrier protein] methyl ester -> 3-Hydroxypimeloyl-[acyl-carrier protein] methyl ester + Nicotinamide adenine dinucleotide phosphate in the cytosol. 3-Oxo-pimeloyl-[ACP] methyl ester reductase, encoded by fabG. MetaNetX MNXR102207.
- 3-Hydroxypimeloyl-[acyl-carrier protein] methyl ester -> Enoylpimeloyl-[acyl-carrier protein] methyl ester + H2O in the cytosol. 3-Oxo-pimeloyl-[ACP] methyl ester dehydratase (EC 4.2.1.59), encoded by fabZ. KEGG R10121; MetaNetX MNXR102206.
- Enoylpimeloyl-[acyl-carrier protein] methyl ester + H+ + Nicotinamide adenine dinucleotide phosphate - reduced -> Nicotinamide adenine dinucleotide phosphate + Pimeloyl-[acyl-carrier protein] methyl ester in the cytosol. Enoylpimeloyl-[ACP] methyl ester reductase (EC 1.3.1.10), encoded by fabI. KEGG R10122; MetaNetX MNXR97945.
- H2O + Pimeloyl-[acyl-carrier protein] methyl ester -> Methanol + Pimeloyl-[acyl-carrier protein] in the cytosol. Pimeloyl-[ACP] methyl ester esterase (EC 3.1.1.85), encoded by bioH. KEGG R09725; MetaNetX MNXR103041.
- 3-Methyl-2-oxobutanoate + H2O + 5,10-Methylenetetrahydrofolate -> 2-Dehydropantoate + 5,6,7,8-Tetrahydrofolate in the cytosol. 3-methyl-2-oxobutanoate hydroxymethyltransferase (EC 2.1.2.11), encoded by panB. Rhea 11824, 11827; KEGG R01226; MetaNetX MNXR101702.
- 2-Dehydropantoate + H+ + Nicotinamide adenine dinucleotide phosphate - reduced -> Nicotinamide adenine dinucleotide phosphate + (R)-Pantoate in the cytosol. 2-dehydropantoate 2-reductase (EC 1.1.1.169), encoded by panE or ilvC. Rhea 16233, 16234; KEGG R02472; MetaNetX MNXR97779.
- H2O + Nicotinamide adenine dinucleotide -> AMP + 2 H+ + NMN in the cytosol. NAD diphosphatase (EC 3.6.1.22, 3.6.1.9), encoded by nudC or ligA. Rhea 11802, 11800; KEGG R00103; MetaNetX MNXR101861.
- ATP + H+ + NMN -> Nicotinamide adenine dinucleotide + Diphosphate in the cytosol. Nicotinamide-nucleotide adenylyltransferase (EC 2.7.7.18, 2.7.7.1), encoded by nadR or nadD. Rhea 21361, 21362; KEGG R00137; MetaNetX MNXR95841.
- H2O + NMN -> Ammonium + Nicotinate D-ribonucleotide in the cytosol. Nicotinamide-nucleotide amidase (EC 3.5.1.42), no gene assigned. Rhea 12402, 12400; KEGG R02322; MetaNetX MNXR101969.
- H2O + NMN -> H+ + Nicotinamide + Alpha-D-Ribose 5-phosphate in the cytosol. NMN nucleosidase (EC 3.2.2.14), no gene assigned. MetaNetX MNXR101971.
- H2O + Nicotinamide -> Nicotinate + Ammonium in the cytosol. Nicotinamidase (EC 3.5.1.19), encoded by pncA. Rhea 14545, 14547; KEGG R01268; MetaNetX MNXR101977.
- ATP + Nicotinamide adenine dinucleotide -> ADP + H+ + Nicotinamide adenine dinucleotide phosphate in the cytosol. NAD kinase (EC 2.7.1.23), encoded by nadK. Rhea 18631, 18632; KEGG R00104; MetaNetX MNXR101882.
- H2O + Nicotinamide adenine dinucleotide -> ADPribose + H+ + Nicotinamide in the cytosol. NAD nucleosidase (EC 3.5.1.-, 3.2.2.5, 3.2.2.6), no gene assigned. Rhea 16304, 16302; KEGG R00102; MetaNetX MNXR101888.
- H2O + Nicotinamide adenine dinucleotide phosphate -> Nicotinamide adenine dinucleotide + Phosphate in the cytosol. NADP phosphatase (EC 3.1.3.2, 3.1.3.-, 3.1.3.1), no gene assigned. Rhea 28050, 28052; KEGG R00118; MetaNetX MNXR101798.
- ATP + Deamino-NAD+ + Ammonium -> AMP + H+ + Nicotinamide adenine dinucleotide + Diphosphate in the cytosol. NAD synthase (nh3) (EC 6.3.5.1, 6.3.1.5), encoded by nadE. Rhea 21188, 21190; KEGG R00189; MetaNetX MNXR101897.
- ATP + Thiamin -> ADP + H+ + Thiamin monophosphate in the cytosol. Thiamine kinase (EC 2.7.1.89), encoded by thiK. MetaNetX MNXR138875.
- S-Adenosyl-L-methionine + Nicotinamide adenine dinucleotide phosphate - reduced + L-Tyrosine -> P-Cresol + 5'-Deoxyadenosine + Dehydroglycine + H+ + L-Methionine + Nicotinamide adenine dinucleotide phosphate in the cytosol. Tyrosine lyase (EC 4.1.99.19), encoded by thiG. Rhea 26361, 26363; MetaNetX MNXR104993.
- D-biotin d-sulfoxide + H+ + Nicotinamide adenine dinucleotide - reduced -> Biotin + H2O + Nicotinamide adenine dinucleotide in the cytosol. Biotin sulfoxide reductase, encoded by bisC. Rhea 30534, 30532; MetaNetX MNXR96325.
- H2O + NMN -> Phosphate + N Ribosylnicotinamide in the extracellular space. Nmn hydrolysis (EC 3.1.3.5, 3.1.3.-), encoded by sscR. Rhea 30816, 30818; KEGG R02323; MetaNetX MNXR101970.
- ATP + N Ribosylnicotinamide -> ADP + H+ + NMN in the cytosol. Ribosylnicotinamide kinase (EC 2.7.1.22), encoded by nadR. Rhea 14018, 14017; KEGG R02324; MetaNetX MNXR104069.
- D-biotin d-sulfoxide + H+ + Nicotinamide adenine dinucleotide phosphate - reduced -> Biotin + H2O + Nicotinamide adenine dinucleotide phosphate in the cytosol. Biotin sulfoxide reductase (EC 1.-.-.-), encoded by bisC. Rhea 30538, 30537; KEGG R10127; MetaNetX MNXR96326.